MNXR192264: 4,4'-diapophytoene:FAD oxidoreductase

Reaction: FADH2 + all-trans-4,4'-diapo-zeta-carotene + 2 H(+) = FAD + all-trans-4,4'-diapophytofluene
Mass and charge balanced.
EC numbers: 1.3.8.2 (4,4'-diapophytoene desaturase (4,4'-diapolycopene-forming))

The same reaction in each source database:
- KEGG R09744 (4,4'-diapophytoene:FAD oxidoreductase): 4,4'-Diapophytofluene + FAD <=> 4,4'-Diapo-zeta-carotene + FADH2
- MetaCyc RXN-9304 (15-cis-4,4'-diapophytoene:FAD oxidoreductase; 4,4'-diapophytoene:FAD oxidoreductase; CrtN; dehydrosqualene desaturase): all-trans-4,4'-diapophytofluene + FAD + H+ => all-trans-4,4'-diapo-zeta-carotene + FADH2
- Rhea 31399: all-trans-4,4'-diapophytofluene + FAD + H(+) = all-trans-4,4'-diapo-zeta-carotene + FADH2
- ModelSEED rxn16592 (4,4'-diapophytoene:FAD oxidoreductase; 15-cis-4,4'-diapophytoene:FAD oxidoreductase; 4,4'-diapophytoene desaturase; CrtN; R09744; dehydrosqualene desaturase): FAD + 4,4'-Diapophytofluene = FADH2 + 4,4'-Diapo-zeta-carotene
